Zdhhc2 (MGI:MGI:1923452)
Organism: Mus musculus
Type: Gene Ontology causal activity model

Annotated activities:
- Zdhhc2 acts causally upstream of or within protein palmitoylation [direct assay: PMID 15603741]
- Zdhhc2 has palmitoyltransferase activity [direct assay: PMID 15603741]
Other statements:
- Zdhhc2 (located in plasma membrane) [direct assay: PMID 21471008]
- Zdhhc2 (located in recycling endosome membrane) [direct assay: PMID 21471008]